One subsystem of OptFlux repository model iAbaylyiV4, a genome-scale metabolic model of Acinetobacter baylyi ADP1: 2 reactions and 2 genes.
The model file names no subsystems; reactions are grouped by the subsystem or pathway that their identifiers have in BiGG, VMH, KEGG or MetaCyc, so a group may be only a fragment of its pathway.

1. phosphoglycerate dehydrogenase
   3-phosphoglycerate + nad ⇌ 3-phospho-hydroxypyruvate + nadh  (cytosol)
   Genes: serA

2. phosphoserine aminotransferase
   3-phospho-hydroxypyruvate + l-glutamate ⇌ 2-oxoglutarate + 3-phospho-serine  (cytosol)
   Genes: serC

Subsystem: L-cysteine biosynthesis IX (Trichomonas vaginalis)